2,2',4,4'-tetrabromodiphenyl ether
Sus scrofa, Comparative Toxicogenomics Database, MeSH C511295

2,2',4,4'-tetrabromodiphenyl ether results in increased expression of protein:
- ADIPOR1, ADIPOR2, CYP19A1 (PMID 28284726)
- HSD17B1 (PMID 21871953)

2,2',4,4'-tetrabromodiphenyl ether metabolite results in increased expression of mRNA:
- ESR1, ESR2 (PMID 24956591)

2,2',4,4'-tetrabromodiphenyl ether metabolite results in increased expression of protein:
- ESR1, ESR2 (PMID 24956591)

2,2',4,4'-tetrabromodiphenyl ether results in increased activity of protein:
- COMT (PMID 22750137)

2,2',4,4'-tetrabromodiphenyl ether analog results in increased expression of mRNA:
- CYP19A1 (PMID 23146758)

2,2',4,4'-tetrabromodiphenyl ether results in decreased expression of mRNA:
- ESR2 (PMID 24956591)

2,2',4,4'-tetrabromodiphenyl ether results in decreased expression of protein:
- ESR2 (PMID 24956591)

Interactions in context:
- 2,2',4,4'-tetrabromodiphenyl ether inhibits the reaction [ADIPOQ protein results in increased expression of CYP19A1 protein] (PMID 28284726)
- 2,2',4,4'-tetrabromodiphenyl ether inhibits the reaction [ADIPOQ protein results in increased secretion of Testosterone] (PMID 28284726)
- 2,2',4,4'-tetrabromodiphenyl ether results in increased expression of and results in increased secretion of ADIPOQ protein (PMID 28284726)
- 2,2',4,4'-tetrabromodiphenyl ether analog results in increased expression of and results in increased activity of CYP19A1 protein (PMID 23146758)
- Fadrozole inhibits the reaction [2,2',4,4'-tetrabromodiphenyl ether analog results in increased expression of and results in increased activity of CYP19A1 protein] (PMID 23146758)

Effects on cell and tissue processes:
- 2,2',4,4'-tetrabromodiphenyl ether results in increased positive regulation of estradiol secretion, in Ovarian Follicle, Cells, Cultured (PMID 28284726)
